TSEN2 (tRNA splicing endonuclease 2 homolog (S. cerevisiae))
Signalling relations curated in SPIKE. Organism: Homo sapiens.

- Upstream: ATM regulates (effect not stated) TSEN2 by phosphorylation [Matsuoka 2007, PMID 17525332]